Organism: Meyerozyma guilliermondii (strain ATCC 6260 / CBS 566 / DSM 6381 / JCM 1539 / NBRC 10279 / NRRL Y-324) (Yeast) (Candida guilliermondii)

Sub-pathway: L-ornithine and N-acetyl-L-glutamate from L-glutamate and N(2)-acetyl-L-ornithine (cyclic)
Step 1 of 1: Arginine biosynthesis bifunctional protein ArgJ, mitochondrial, gene PGUG_00255, UniProt A5DAF0, EC 2.3.1.35, 2.3.1.1
  N(2)-acetyl-L-ornithine + L-glutamate = N-acetyl-L-glutamate + L-ornithine [RHEA:15349]
  L-glutamate + acetyl-CoA = N-acetyl-L-glutamate + CoA + H(+) [RHEA:24292]
  Location: Mitochondrion matrix
  Function: Catalyzes two activities which are involved in the cyclic version of arginine biosynthesis: the synthesis of acetylglutamate from glutamate and acetyl-CoA, and of ornithine by transacetylation between acetylornithine and glutamate.
  Evidence for the pathway: by sequence model

Sub-pathway: N(2)-acetyl-L-ornithine from L-glutamate
Step 1 of 4: Amino-acid acetyltransferase, mitochondrial, gene ARG2, UniProt A5DA88, EC 2.3.1.1
  L-glutamate + acetyl-CoA = N-acetyl-L-glutamate + CoA + H(+) [RHEA:24292]
  Location: Mitochondrion
  Function: N-acetylglutamate synthase involved in arginine biosynthesis.
Step 1 of 4: Arginine biosynthesis bifunctional protein ArgJ, mitochondrial, gene PGUG_00255, UniProt A5DAF0, EC 2.3.1.35, 2.3.1.1
  N(2)-acetyl-L-ornithine + L-glutamate = N-acetyl-L-glutamate + L-ornithine [RHEA:15349]
  L-glutamate + acetyl-CoA = N-acetyl-L-glutamate + CoA + H(+) [RHEA:24292]
  Location: Mitochondrion matrix
  Evidence for the pathway: by sequence model

Pathway: L-arginine biosynthesis (amino-acid biosynthesis) in Meyerozyma guilliermondii (strain ATCC 6260 / CBS 566 / DSM 6381 / JCM 1539 / NBRC 10279 / NRRL Y-324) (Yeast) (Candida guilliermondii).
